Organism: Homo sapiens
Source: DisGeNet, disease

Members (5):
ADORA1, CASP3, EDN1, EDNRB, NOS2

Category: Subarachnoid Hemorrhage